Relations of Homo sapiens OR13C3 in Comparative Toxicogenomics Database, through Pathway Commons
Pathway Commons computed the links between genes from records about chemicals. Many just mean that two genes share a chemical or a treatment in the cited papers.

OR13C3 is affected by CGP 52608 [PMID 28238834].
OR13C3 is in a complex with RORA.